Prickle1 (MGI:MGI:1916034)
GO-CAM causal activity model. Organism: Mus musculus.

Annotated activities:
- Prickle1 acts causally upstream of or within coronary vasculature development [mutant phenotype: PMID 25807483]
- Prickle1 acts causally upstream of or within aorta development [mutant phenotype: PMID 25807483]
- Prickle1 has protein binding; input Dvl1 [physical interaction: PMID 19788910]
Other statements:
- Prickle1 (located in nucleus (part of 2-cell stage embryo)) [direct assay: PMID 22333836]
- Prickle1 (located in nucleus (part of 4-8 cell stage embryo)) [direct assay: PMID 22333836]
- Prickle1 (located in nucleus (part of blastocyst)) [direct assay: PMID 22333836]
- Prickle1 (located in nucleus (part of compacted morula)) [direct assay: PMID 22333836]